Reaction: all-trans-beta-carotene (MNXM1108250) + a reduced ferredoxin [iron-sulfur] cluster (MNXM169) + O2 (MNXM735438) = an oxidized ferredoxin [iron-sulfur] cluster (MNXM178) + echinenone (MNXM3591) + H2O (WATER)
Not balanced or not checked.
Compounds:
- all-trans-beta-carotene (MNXM1108250; chebi:17579), C40H56, charge 0, SMILES CC1=C(/C=C/C(C)=C/C=C/C(C)=C/C=C/C=C(C)/C=C/C=C(C)/C=C/C2=C(C)CCCC2(C)C)C(C)(C)CCC1
- a reduced ferredoxin [iron-sulfur] cluster (MNXM169; metacycM:Reduced-ferredoxins), Fe2S2*8, charge 1, SMILES [*][*][Fe+2]1([*][*])[S-2][Fe+3]([*][*])([*][*])[S-2]1
- O2 (MNXM735438; chebi:15379), O2, charge 0, SMILES O=O
- an oxidized ferredoxin [iron-sulfur] cluster (MNXM178; metacycM:Oxidized-ferredoxins), Fe2S2*8, charge 2, SMILES [*][*][Fe+3]1([*][*])[S-2][Fe+3]([*][*])([*][*])[S-2]1
- echinenone (MNXM3591; chebi:4746), C40H54O, charge 0, SMILES CC1=C(/C=C/C(C)=C/C=C/C(C)=C/C=C/C=C(C)/C=C/C=C(C)/C=C/C2=C(C)C(=O)CCC2(C)C)C(C)(C)CCC1
- H2O (WATER; mnx:WATER), H2O, charge 0, SMILES [H]O[H]

The same reaction in each source database:
- BiGG: 2 H+ + H2O H2O + Echinenone + Oxidized ferredoxin = O2 O2 + Beta-Carotene + Reduced ferredoxin
- ModelSEED: O2 + beta-Carotene + Reducedferredoxin = H2O + Echinenone + Oxidizedferredoxin

Names: Beta-carotene ketolase; beta-carotene ketolase; R_BCAROKT

Source identifiers: BiGG BCAROKT, ModelSEED rxn34637
MetaNetX MNXR96221
